3'-O-methyladenosine
Homo sapiens, Comparative Toxicogenomics Database, MeSH C031038

Effects on cell and tissue processes:
- [Cadmium affects cellular metabolic process] which affects the abundance of 3'-O-methyladenosine, in Granulosa Cells, Cell Line, Tumor (PMID 38290317)
